# The Enterobacterial Cardiolipin Transporter (CLT) Family (TC 2.A.127)

Transporter Classification Database family. Class 2: Electrochemical Potential-driven Transporters; subclass 2.A: Porters (uniporters, symporters, antiporters). Superfamily: Phospholipid Transporter/Phosphatase (PL-TP) Superfamily. 18 transport systems.

2.A.127.1.1  PbgA (YejM) of 586 aas and 5 N-terminal TMSs with a C-terminal alkaline phosphatase-like domain (Dalebroux et al. 2015). The globular domains of PbgA resemble the structures of the arylsulfatase protein family and contains a novel core hydrophobic pocket that may be responsible for binding and transporting cardiolipin (Dong et al. 2016). PhoPQ is activated within the intracellular phagosome environment of the host animal, where it promotes remodeling of the outer membrane and resistance to innate immune antimicrobial peptides. Maintenance of the PhoPQ-regulated outer membrane barrier requires PbgA, an inner membrane protein with a transmembrane domain essential for growth, and a periplasmic domain required for PhoPQ-activated increases in outer membrane cardiolipin. Fan et al. 2020 reported the crystal structure of cardiolipin-bound PbgA, adopting a transmembrane fold that features a cardiolipin binding site in close proximity to a long and deep cleft spanning the lipid bilayer. The end of the cleft extends into the periplasmic domain of the protein, which is structurally coupled to the transmembrane domain via a functionally critical C-terminal helix. In conjunction with a conserved putative catalytic dyad situated at the middle of the cleft, structural and mutational analyses suggest that PbgA is a multifunction membrane protein that mediates cardiolipin transport, a function essential for growth, and perhaps catalysis of an unknown enzymatic reaction (Fan et al. 2020).
  Example: PbgA of Salmonella enterica
  Substrates: cardiolipin
  Protein: V2MUF2 - Hydrolase of alkaline phosphatase superfamily protein - Salmonella enterica subsp. enterica serovar Litchfield str. CFSAN001076 - 5 TMS

2.A.127.1.2  PbgA protein of 586 aas and 5 N-terminal TMSs. The 3-d structure of the C-terminal alkaline phosphatase-like domain has been solved (Dong et al. 2016).
  Example: PbgA of E. coli
  Substrates: cardiolipin
  Protein: pbgA (P0AD27) - Inner membrane protein PbgA - Escherichia coli (strain K12) - 5 TMS - Cell inner membrane / Multi-pass membrane protein
  Structures: 5I5H

2.A.127.1.3  PbgA of 642 aas and 5 TMSs.
  Example: PbgA of Pseudomonas aeruginosa
  Substrates: cardiolipin
  Protein: V6AJ90 - Uncharacterized protein - Pseudomonas aeruginosa MH27 - 4 TMS

2.A.127.1.4  PbgA homologue of 662 aas and 5 N-terminal TMSs.
  Example: PbgA of Myxococcus xanthus
  Substrates: cardiolipin
  Protein: Q1D240 - Uncharacterized protein - Myxococcus xanthus (strain DK 1622) - 5 TMS

2.A.127.1.5  Uncharacterized protein of 619 aas and 5 N-terminal TMSs.
  Example: UP of Hymenobacter swuensis
  Protein: W8EY14 - Uncharacterized protein - Hymenobacter swuensis DY53 - 5 TMS

2.A.127.1.6  Uncharacterized protein of 896 aas and 11 or 12 TMSs.
  Example: UP of Hydrogenophaga palleronii
  Protein: WP_066273597.1 - hypothetical protein - Hydrogenophaga palleronii - 11 TMS

2.A.127.1.7  Putative phosphoethanolamine transferase EptBof 518 aas and 3 N-terminal TMSs.
  Example: PE transferase of Thiotrichales bacterium
  Protein: SEH05707 - SEH05707.1 Phosphoethanolamine transferase EptB - Thiotrichales bacterium HS_08 - 2 TMS

2.A.127.1.8  Uncharacterized protein of 624 aas and 5 N-terminal TMSs.
  Example: UP of Rubrobacter radiotolerans
  Protein: WP_084264158.1 - hypothetical protein - Rubrobacter radiotolerans - 4 TMS

2.A.127.1.9  Phosphatase PAP2 family protein of 231 aas and 5 TMSs. This protein is homologous to the first half of TC# 2.A.127.1.6 which is not demonstrably homologous to other members of this family.
  Example: PAP2 family protein of Rhodoferax antarcticus
  Protein: WP_075588039.1 - phosphatase PAP2 family protein - Rhodoferax antarcticus - 5 TMS

2.A.127.1.10  Phosphatase PAP2 family protein of 263 aas and 5 TMSs in a 1 + 2 + 2 TMS arrangement.
  Example: PAP2 family protein of Tepidimonas taiwanensis
  Protein: WP_052231473.1 - phosphatase PAP2 family protein - Tepidimonas taiwanensis - 5 TMS

2.A.127.1.11  LTA synthase family protein of 641 aas and 5 N-terminal TMSs in a 1 + 2 + 2 TMS arrangement. This protein is homologous to TC# 2.A.1.127.1.5 throughout most of its length. The 5 TMS transmembrane region is similar to several other members of this family as well as the second half of the 11 TMS transmembrane region plus the C-terminal hydropilic domain of TC# 2.A.1.127.1.6.
  Example: LTA synthase of Haemophilus influenzae
  Protein: WP_105898733.1 - LTA synthase family protein - Haemophilus influenzae - 5 TMS

2.A.127.1.12  Phosphatase PAP2 family protein of 307 aas and 6 TMSs, the first 3 TMSs are distant from each other while the last 3 TMSs are close to each other.
  Example: PAP2 family protein of Nibricoccus aquaticus
  Protein: WP_096055802.1 - phosphatase PAP2 family protein - Nibricoccus aquaticus - 6 TMS

2.A.127.1.13  Phosphatase PAP2 family protein of 252 aas and 6 TMSs in a 1 + 2 + 3 TMS arrangement.
  Example: PAP2 family protein of Candidatus Cloacimonetes bacterium
  Protein: NLW19671.1 - phosphatase PAP2 family protein - Candidatus Cloacimonetes bacterium - 6 TMS

2.A.127.1.14  Phosphatase PAP2 family protein of 467 aas and 6 TMSs in a 3 + 3 TMS arrangement.
  Example: PAP2 family protein of Candidatus Aminicenantes bacterium (sediment metagenome)
  Protein: HDP94431.1 - TPA: phosphatase PAP2 family protein - Candidatus Aminicenantes bacterium - 6 TMS

2.A.127.1.15  PAP2 (acid phosphatase) superfamily protein of 434 aas and 6 or 7 TMSs.
  Example: PAP2 family protein of Candidatus Magnetoovum chiemensis
  Protein: KJR40455.1 - Length:

2.A.127.1.16  Phosphatase PAP2 family protein of 226 aas and 6 TMSs
  Example: PAP2 family protein of Solemya velum gill symbiont
  Protein: WP_052132252.1 - phosphatase PAP2 family protein - Solemya velum gill symbiont - 6 TMS

2.A.127.1.17  Phosphatase PAP2 family protein of 511 aas and 12 TMSs in a 3 + 3 + 3 + 3 TMS arrangement, where the first and third 3 TMS repeats are separated by larger loops than the second and fourth TMS repeats.
  Example: PAP2 family protein of Alphaproteobacteria bacterium
  Protein: TDI57614.1 - phosphatase PAP2 family protein - Alphaproteobacteria bacterium - 12 TMS

2.A.127.1.18  Two domain protein with the N-terminal 6 TMS domain corresponding to those of TC families 2.A.127 and 9.B.105, and the second domain correspoonding to those of TC families 4.D.1 and 4.D.2. These two domains are also found adjacent to each other in the same order in another TC entry with TC# 9.B.27.2.12. The protein is annotated in UniProt as an acidPPc domain-containing protein.
  Example: Two domain protein of Fulvimarina sp.
  Protein: MAU97510 - MAU97510.1 hypothetical protein CMP81_16755 - Fulvimarina sp. - 6 TMS